MNXR104559: Alpha-N-acetylgalactosaminide alpha-2,6-sialyltransferase 2

Reaction: CMP + GM2alpha (homo sapiens) = CMP-N-acetyl-beta-neuraminate + GA2 (homo sapiens)
Not balanced or not checked.

The same reaction in each source database:
- BiGG ST6GALNAC23 (Alpha-N-acetylgalactosaminide alpha-2,6-sialyltransferase 2): H+ + CMP C9H12N3O8P + GM2alpha (homo sapiens) = CMP-N-acetylneuraminate + GA2 (homo sapiens)
